iEcE24377_1341: Cofactor and Prosthetic Group Biosynthesis (part 1 of 2)
Organism: Escherichia coli O139:H28 str. E24377A
228 reactions and 180 genes.

1. Acyl-carrier protein synthase, EC 2.7.8.7
   Apoprotein + CoA → Acyl carrier protein + H+ + Adenosine 3',5'-bisphosphate  (cytosol)
   Genes: acpT or acpS

2. 4-amino-4-deoxychorismate synthase, EC 2.6.1.85
   Chorismate + L-Glutamine → 4-amino-4-deoxychorismate + L-Glutamate  (cytosol)
   Genes: pabA and pabB

3. 4-aminobenzoate synthase, EC 4.1.3.38
   4-amino-4-deoxychorismate → 4-Aminobenzoate + H+ + Pyruvate  (cytosol)
   Genes: pabC

4. Dihydropteroate synthase, EC 2.5.1.15
   4-Aminobenzoate + 6-hydroxymethyl-dihydropterin pyrophosphate → Dihydropteroate + Diphosphate  (cytosol)
   Genes: folP1

5. Dihydrofolate synthase, EC 6.3.2.12, 6.3.2.17
   ATP + Dihydropteroate + L-Glutamate → ADP + 7,8-Dihydrofolate + H+ + Phosphate  (cytosol)
   Genes: folC

6. Dihydrofolate reductase, EC 1.5.1.3
   7,8-Dihydrofolate + H+ + NADPH ⇌ NADP+ + 5,6,7,8-Tetrahydrofolate  (cytosol)
   Genes: EcE24377A_1815 or folA

7. 1-deoxy-D-xylulose 5-phosphate synthase, EC 2.2.1.7
   Glyceraldehyde 3-phosphate + H+ + Pyruvate → CO2 + 1-deoxy-D-xylulose 5-phosphate  (cytosol)
   Genes: dxs

8. 1-deoxy-D-xylulose reductoisomerase, EC 1.1.1.267
   1-deoxy-D-xylulose 5-phosphate + H+ + NADPH → 2-C-methyl-D-erythritol 4-phosphate + NADP+  (cytosol)
   Genes: dxr

9. 2-C-methyl-D-erythritol 4-phosphate cytidylyltransferase, EC 2.7.7.60
   2-C-methyl-D-erythritol 4-phosphate + CTP + H+ → 4-(cytidine 5'-diphospho)-2-C-methyl-D-erythritol + Diphosphate  (cytosol)
   Genes: ispD

10. 4-(cytidine 5'-diphospho)-2-C-methyl-D-erythritol kinase, EC 2.7.1.148
   4-(cytidine 5'-diphospho)-2-C-methyl-D-erythritol + ATP → 2-phospho-4-(cytidine 5'-diphospho)-2-C-methyl-D-erythritol + ADP + H+  (cytosol)
   Genes: ispE

11. 2-C-methyl-D-erythritol 2,4-cyclodiphosphate synthase, EC 4.6.1.12
   2-phospho-4-(cytidine 5'-diphospho)-2-C-methyl-D-erythritol → 2-C-methyl-D-erythritol 2,4-cyclodiphosphate + CMP  (cytosol)
   Genes: ispF

12. 2C-methyl-D-erythritol 2,4 cyclodiphosphate dehydratase
   2-C-methyl-D-erythritol 2,4-cyclodiphosphate + 2 Flavodoxin reduced + H+ → 2 Flavodoxin semi oxidized + 1-hydroxy-2-methyl-2-(E)-butenyl 4-diphosphate + H2O  (cytosol)
   Genes: (fldB and ispG) or (fldA and ispG)

13. 1-hydroxy-2-methyl-2-(E)-butenyl 4-diphosphate reductase (dmpp), EC 1.17.1.2
   1-hydroxy-2-methyl-2-(E)-butenyl 4-diphosphate + H+ + NADH → Dimethylallyl diphosphate + H2O + NAD+  (cytosol)
   Genes: ispH

14. Dimethylallyltranstransferase, EC 2.5.1.1
   Dimethylallyl diphosphate + Isopentenyl diphosphate → Geranyl diphosphate + Diphosphate  (cytosol)
   Genes: ispA

15. Geranyltranstransferase, EC 2.5.1.10
   Geranyl diphosphate + Isopentenyl diphosphate → Farnesyl diphosphate + Diphosphate  (cytosol)
   Genes: ispA

16. Heme O synthase, EC 2.5.1.-
   Farnesyl diphosphate + H2O + Protoheme → Heme O + Diphosphate  (cytosol)
   Genes: cyoE

17. Octaprenyl pyrophosphate synthase, EC 2.5.1.90
   Farnesyl diphosphate + 5 Isopentenyl diphosphate → All-trans-Octaprenyl diphosphate + 5 Diphosphate  (cytosol)
   Genes: ispB

18. 1,4-dihydroxy-2-naphthoate octaprenyltransferase, EC 2.5.1.74
   1,4-Dihydroxy-2-naphthoate + H+ + All-trans-Octaprenyl diphosphate → 2-Demethylmenaquinol 8 + CO2 + Diphosphate  (cytosol)
   Genes: menA

19. S-adenosylmethione:2-demthylmenaquinole methyltransferase (menaquinone 8), EC 2.1.1.163
   2-Demethylmenaquinol 8 + S-Adenosyl-L-methionine → S-Adenosyl-L-homocysteine + H+ + Menaquinol 8  (cytosol)
   Genes: ubiE

20. Hydroxybenzoate octaprenyltransferase, EC 2.5.1.39
   4-Hydroxybenzoate + All-trans-Octaprenyl diphosphate → 3-Octaprenyl-4-hydroxybenzoate + Diphosphate  (cytosol)
   Genes: ubiA

21. Octaprenyl-hydroxybenzoate decarboxylase, EC 4.1.1.98
   3-Octaprenyl-4-hydroxybenzoate + H+ → 2-Octaprenylphenol + CO2  (cytosol)
   Genes: ubiD and ubiX

22. 2-Octaprenylphenol hydroxylase
   2-Octaprenylphenol + 0.5 O2 → 2-Octaprenyl-6-hydroxyphenol  (cytosol)
   Genes: ubiB

23. 2-octaprenyl-6-hydroxyphenol methylase, EC 2.1.1.222
   2-Octaprenyl-6-hydroxyphenol + S-Adenosyl-L-methionine → 2-Octaprenyl-6-methoxyphenol + S-Adenosyl-L-homocysteine + H+  (cytosol)
   Genes: ubiG

24. 2-octaprenyl-6-methoxyphenol hydroxylase
   2-Octaprenyl-6-methoxyphenol + 0.5 O2 → 2-Octaprenyl-6-methoxy-1,4-benzoquinol  (cytosol)
   Genes: ubiH

25. 2-Octaprenyl-6-methoxy-benzoquinol methylase, EC 2.1.1.201
   2-Octaprenyl-6-methoxy-1,4-benzoquinol + S-Adenosyl-L-methionine → 2-Octaprenyl-3-methyl-6-methoxy- 1,4-benzoquinol + S-Adenosyl-L-homocysteine + H+  (cytosol)
   Genes: ubiE

26. 2-Octaprenyl-3-methyl-6-methoxy-1,4-benzoquinol hydroxylase
   2-Octaprenyl-3-methyl-6-methoxy- 1,4-benzoquinol + 0.5 O2 → 2-Octaprenyl-3-methyl-5-hydroxy-6-methoxy-1,4-benzoquinol  (cytosol)
   Genes: ubiF

27. 3-Dimethylubiquinonol 3-methyltransferase, EC 2.1.1.64
   2-Octaprenyl-3-methyl-5-hydroxy-6-methoxy-1,4-benzoquinol + S-Adenosyl-L-methionine → S-Adenosyl-L-homocysteine + H+ + Ubiquinol-8  (cytosol)
   Genes: ubiG

28. 2-Octaprenyl-3-methyl-6-methoxy-1,4-benzoquinol hydroxylase (anaerobic)
   2-Octaprenyl-3-methyl-6-methoxy- 1,4-benzoquinol + 2 ATP + 3 H2O + NAD+ → 2-Octaprenyl-3-methyl-5-hydroxy-6-methoxy-1,4-benzoquinol + 2 ADP + 3 H+ + NADH + 2 Phosphate  (cytosol)

29. 2-octaprenyl-6-methoxyphenol hydroxylase (anaerobic)
   2-Octaprenyl-6-methoxyphenol + 2 ATP + 3 H2O + NAD+ → 2-Octaprenyl-6-methoxy-1,4-benzoquinol + 2 ADP + 3 H+ + NADH + 2 Phosphate  (cytosol)

30. 2-Octaprenylphenol hydroxylase (anaerobic)
   2-Octaprenylphenol + 2 ATP + 3 H2O + NAD+ → 2-Octaprenyl-6-hydroxyphenol + 2 ADP + 3 H+ + NADH + 2 Phosphate  (cytosol)

31. Undecaprenyl diphosphate synthase, EC 2.5.1.31
   Farnesyl diphosphate + 8 Isopentenyl diphosphate → 8 Diphosphate + Undecaprenyl diphosphate  (cytosol)
   Genes: uppS

32. Isopentenyl-diphosphate D-isomerase, EC 5.3.3.2
   Isopentenyl diphosphate ⇌ Dimethylallyl diphosphate  (cytosol)
   Genes: idi

33. 1-hydroxy-2-methyl-2-(E)-butenyl 4-diphosphate reductase (ipdp), EC 1.17.1.2
   1-hydroxy-2-methyl-2-(E)-butenyl 4-diphosphate + H+ + NADH → H2O + Isopentenyl diphosphate + NAD+  (cytosol)
   Genes: ispH

34. 2C-methyl-D-erythritol 2,4 cyclodiphosphate dehydratase
   2-C-methyl-D-erythritol 2,4-cyclodiphosphate + NADH → 1-hydroxy-2-methyl-2-(E)-butenyl 4-diphosphate + H2O + NAD+  (cytosol)
   Genes: ispG

35. Pyridoxine 5'-phosphate synthase
   1-deoxy-D-xylulose 5-phosphate + NAD+ + O-Phospho-4-hydroxy-L-threonine → CO2 + 2 H2O + H+ + NADH + Pyridoxine 5'-phosphate + Phosphate  (cytosol)
   Genes: pdxA and pdxJ

36. Pyridoxine 5'-phosphate oxidase (anaerboic
   NAD+ + Pyridoxine 5'-phosphate → H+ + NADH + Pyridoxal 5'-phosphate  (cytosol)

37. D-alanine transaminase
   D-Alanine + Pyridoxal 5'-phosphate → Pyridoxamine 5'-phosphate + Pyruvate  (cytosol)
   Genes: glyA or ltaE

38. Hypothetical enyme, EC 3.1.3.74
   H2O + Pyridoxamine 5'-phosphate → Phosphate + Pyridoxamine  (cytosol)

39. Pyridoxamine kinase, EC 2.7.1.35
   ATP + Pyridoxamine → ADP + H+ + Pyridoxamine 5'-phosphate  (cytosol)
   Genes: pdxK

40. Pyridoxamine 5'-phosphate oxidase, EC 1.4.3.5
   H2O + O2 + Pyridoxamine 5'-phosphate → Hydrogen peroxide + Ammonium + Pyridoxal 5'-phosphate  (cytosol)
   Genes: pdxH

41. Alanine transaminase
   L-Alanine + Pyridoxal 5'-phosphate → Pyridoxamine 5'-phosphate + Pyruvate  (cytosol)
   Genes: ltaE or glyA

42. Pyridoxal 5-phosphate phosphatase, EC 3.1.3.74
   H2O + Pyridoxal 5'-phosphate → Phosphate + Pyridoxal  (cytosol)
   Genes: cof or EcE24377A_4347 or ybhA

43. Pyridoxal kinase, EC 2.7.1.35
   ATP + Pyridoxal → ADP + H+ + Pyridoxal 5'-phosphate  (cytosol)
   Genes: pdxY or pdxK

44. Pyridoxine 5'-phosphate oxidase, EC 1.4.3.5
   O2 + Pyridoxine 5'-phosphate → Hydrogen peroxide + Pyridoxal 5'-phosphate  (cytosol)
   Genes: pdxH

45. Pyridoxine 5-phosphate phosphatase, EC 3.1.3.74
   H2O + Pyridoxine 5'-phosphate → Phosphate + Pyridoxine  (cytosol)
   Genes: ybhA

46. Pyridoxine kinase, EC 2.7.1.35
   ATP + Pyridoxine → ADP + H+ + Pyridoxine 5'-phosphate  (cytosol)
   Genes: pdxK

47. Thiazole phosphate synthesis
   ATP + Dehydroglycine + 1-deoxy-D-xylulose 5-phosphate + H+ + IscS with bound sulfur + NADPH → 4-Methyl-5-(2-phosphoethyl)-thiazole + AMP + CO2 + 2 H2O + IscS sulfur acceptor protein + NADP+ + Diphosphate  (cytosol)
   Genes: iscS and thiF and thiH and thiI and thiS

48. Thiamine-phosphate diphosphorylase, EC 2.5.1.3
   2-Methyl-4-amino-5-hydroxymethylpyrimidine diphosphate + 4-Methyl-5-(2-phosphoethyl)-thiazole + H+ → Diphosphate + Thiamin monophosphate  (cytosol)
   Genes: thiE

49. Thiamine-phosphate kinase, EC 2.7.4.16
   ATP + Thiamin monophosphate → ADP + Thiamine diphosphate  (cytosol)
   Genes: thiL

50. Thiamin pyrophosphatase, EC 3.6.1.-, 3.6.1.15
   H2O + Thiamine diphosphate → H+ + Phosphate + Thiamin monophosphate  (cytosol)
   Genes: EcE24377A_1297

51. ThDP adenylyl transferase, EC 2.7.7
   ADP + H+ + Thiamine diphosphate → Adenosine thiamine triphosphate + Phosphate  (cytosol)

52. ISC Cysteine desulfuration
   L-Cysteine + IscS sulfur acceptor protein → L-Alanine + IscS with bound sulfur  (cytosol)
   Genes: iscS

53. 8-amino-7-oxononanoate synthase, EC 2.3.1.47
   L-Alanine + Pimeloyl-[acyl-carrier protein] → 8-Amino-7-oxononanoate + Acyl carrier protein + CO2  (cytosol)
   Genes: bioF

54. Adenosylmethionine-8-amino-7-oxononanoate transaminase, EC 2.6.1.62
   8-Amino-7-oxononanoate + S-Adenosyl-L-methionine ⇌ S-Adenosyl-4-methylthio-2-oxobutanoate + 7,8-Diaminononanoate  (cytosol)
   Genes: bioA

55. Dethiobiotin synthase, EC 6.3.3.3
   ATP + CO2 + 7,8-Diaminononanoate → ADP + Dethiobiotin + 3 H+ + Phosphate  (cytosol)
   Genes: bioD

56. Biotin synthase
   [2Fe-2S] iron-sulfur cluster + S-Adenosyl-L-methionine + Dethiobiotin → [2Fe-1S] desulfurated iron-sulfur cluster + Biotin + 5'-Deoxyadenosine + H+ + L-Methionine  (cytosol)
   Genes: bioB

57. ISC [2Fe-2S] regeneration
   [2Fe-1S] desulfurated iron-sulfur cluster + IscS with bound sulfur + IscU scaffold protein → 4 H+ + IscS sulfur acceptor protein + IscU with bound [2Fe-2S] cluster  (cytosol)
   Genes: iscS and iscU

58. ISC [2Fe-2S] Synthesis II
   FADH2 + 2 Fe2+ + 2 IscS with bound sulfur + IscU with bound [2Fe-2S] cluster → FAD + 6 H+ + 2 IscS sulfur acceptor protein + IscU with two bound [2Fe-2S] clusters  (cytosol)
   Genes: cyaY and iscS and iscU

59. ISC [4Fe-4S] Reduction
   FADH2 + 2 H+ + IscU with two bound [2Fe-2S] clusters → FAD + IscU with bound [4Fe-4S] cluster  (cytosol)
   Genes: iscU

60. ISC [4Fe-4S] Transfer
   4 H+ + IscU with bound [4Fe-4S] cluster → [4Fe-4S] iron-sulfur cluster + IscU scaffold protein  (cytosol)
   Genes: iscA and iscU

61. Iron-sulfur cluster damage (peroxide, spontaneous)
   2 [4Fe-4S] iron-sulfur cluster + Hydrogen peroxide + 2 H+ → 2 [3Fe-4S] damaged iron-sulfur cluster + 2 Iron (Fe3+) + 2 H2O  (cytosol)
   Genes: none (spontaneous)

62. Iron-sulfur cluster repair
   [3Fe-4S] damaged iron-sulfur cluster + Fe2+ → [4Fe-4S] iron-sulfur cluster  (cytosol)
   Genes: EcE24377A_4777

63. Iron-sulfur cluster damage (nitrous oxide, spontaneous)
   2 [4Fe-4S] iron-sulfur cluster + 2 H+ + 2 Nitric oxide → 2 [3Fe-4S] damaged iron-sulfur cluster + 2 Iron (Fe3+) + H2O + Nitrous oxide  (cytosol)
   Genes: none (spontaneous)

64. Fe(III) reduction
   FADH2 + 2 Iron (Fe3+) → FAD + 2 Fe2+ + 2 H+  (cytosol)
   Genes: fre

65. Ferrochelatase, EC 4.99.1.1
   Fe2+ + Protoporphyrin → 2 H+ + Protoheme  (cytosol)
   Genes: hemH

66. ISC [2Fe-2S] Synthesis
   FADH2 + 2 Fe2+ + 2 IscS with bound sulfur + IscU scaffold protein → FAD + 6 H+ + 2 IscS sulfur acceptor protein + IscU with bound [2Fe-2S] cluster  (cytosol)
   Genes: cyaY and iscS and iscU

67. ISC [2Fe-2S] Transfer
   4 H+ + IscU with bound [2Fe-2S] cluster → [2Fe-2S] iron-sulfur cluster + IscU scaffold protein  (cytosol)
   Genes: iscA and iscU

68. SUF [2Fe-2S] Synthesis
   ATP + FADH2 + 2 Fe2+ + H2O + SufBCD scaffold complex + 2 SufSE with bound sulfur → ADP + FAD + 7 H+ + Phosphate + SufBCD with bound [2Fe-2S] cluster + 2 SufSE sulfur acceptor complex  (cytosol)
   Genes: cyaY and sufB and sufC and sufD and sufE and sufS

69. SUF [2Fe-2S] Synthesis II
   ATP + FADH2 + 2 Fe2+ + H2O + SufBCD with bound [2Fe-2S] cluster + 2 SufSE with bound sulfur → ADP + FAD + 7 H+ + Phosphate + SufBCD with two bound [2Fe-2S] clusters + 2 SufSE sulfur acceptor complex  (cytosol)
   Genes: cyaY and sufB and sufC and sufD and sufE and sufS

70. SUF [4Fe-4S] Reduction
   FADH2 + 2 H+ + SufBCD with two bound [2Fe-2S] clusters → FAD + SufBCD with bound [4Fe-4S] cluster  (cytosol)
   Genes: sufB and sufC and sufD

71. SUF [4Fe-4S] Transfer
   4 H+ + SufBCD with bound [4Fe-4S] cluster → [4Fe-4S] iron-sulfur cluster + SufBCD scaffold complex  (cytosol)
   Genes: sufA and sufB and sufC and sufD

72. Lipoate synthase
   [4Fe-4S] iron-sulfur cluster + 2 S-Adenosyl-L-methionine + H+ + NAD+ + Octanoate (protein bound) → [2Fe-2S] iron-sulfur cluster + 2 5'-Deoxyadenosine + 2 Fe2+ + Lipoate (protein bound) + 2 L-Methionine + NADH  (cytosol)
   Genes: lipA

73. 5'-deoxyadenosine nuclosidase
   5'-Deoxyadenosine + H2O → 5'-deoxyribose + Adenine  (cytosol)
   Genes: mtnN

74. Sirohydrochlorin ferrochelatase, EC 4.99.1.4
   Fe2+ + Sirohydrochlorin → 3 H+ + Siroheme  (cytosol)
   Genes: cysG

75. SUF [2Fe-2S] regeneration
   [2Fe-1S] desulfurated iron-sulfur cluster + ATP + H2O + SufBCD scaffold complex + SufSE with bound sulfur → ADP + 5 H+ + Phosphate + SufBCD with bound [2Fe-2S] cluster + SufSE sulfur acceptor complex  (cytosol)
   Genes: sufB and sufC and sufD and sufE and sufS

76. SUF [2Fe-2S] Transfer
   4 H+ + SufBCD with bound [2Fe-2S] cluster → [2Fe-2S] iron-sulfur cluster + SufBCD scaffold complex  (cytosol)
   Genes: sufA and sufB and sufC and sufD

77. SUF Cysteine desulfuration
   L-Cysteine + SufSE sulfur acceptor complex → L-Alanine + SufSE with bound sulfur  (cytosol)
   Genes: sufE and sufS

78. MoaD sulfuration (nadh, assumed)
   IscS with bound sulfur + MoaD Protein with bound AMP + NADH → AMP + IscS sulfur acceptor protein + MoaD Protein with thiocarboxylate + NAD+  (cytosol)
   Genes: iscS and moaD

79. Molybdopterin synthase
   Cyclic pyranopterin monophosphate + Copper + 2 MoaD Protein with thiocarboxylate → 5 H+ + 2 MoaD Protein with carboxylate + Molybdopterin  (cytosol)
   Genes: moaD and moaE

80. Molybdopterin synthase sulfurylase
   ATP + H+ + MoaD Protein with carboxylate → MoaD Protein with bound AMP + Diphosphate  (cytosol)
   Genes: moeB

81. Molybdopterin adenylyltransferase, EC 2.7.7.75
   ATP + H+ + Molybdopterin → Adenylated molybdopterin + Diphosphate  (cytosol)
   Genes: mog

82. Bis-molybdenum cofactor synthase
   Molybdenum cofactor + Adenylated molybdopterin → AMP + Bis-molybdenum cofactor + Copper  (cytosol)
   Genes: moeA

83. Bis-molybdopterin guanine dinucleotide synthase (single GDP)
   Bis-molybdenum cofactor + GTP + H+ → Bis-molybdopterin mono-guanine dinucleotide + Diphosphate  (cytosol)
   Genes: mobA or (mobA and mobB)

84. Bis-molybdopterin guanine dinucleotide synthase
   Bis-molybdopterin mono-guanine dinucleotide + GTP + H+ → Bis-molybdopterin guanine dinucleotide + Diphosphate  (cytosol)
   Genes: mobA or (mobA and mobB)

85. Tungsten bispterin cofactor synthase
   Adenylated molybdopterin + Tungsten binding cofactor → AMP + Tungsten bispterin cofactor + Copper  (cytosol)
   Genes: moeA

86. Tungsten bispterin guanine dinucleotide synthase (single GDP)
   Tungsten bispterin cofactor + GTP + H+ → Tungsten bispterin cofactor mono-guanine dinucleotide + Diphosphate  (cytosol)
   Genes: mobA or (mobA and mobB)

87. Tungsten bispterin guanine dinucleotide synthase
   Tungsten bispterin cofactor mono-guanine dinucleotide + GTP + H+ → Tungsten bispterin cofactor guanine dinucleotide + Diphosphate  (cytosol)
   Genes: mobA or (mobA and mobB)

88. Molybdenum cofactor synthase
   2 H+ + Molybdate + Adenylated molybdopterin → AMP + Copper + H2O + Molybdenum cofactor  (cytosol)
   Genes: moeA

89. Molybdopterin cytidine dinucleotide synthase
   CTP + H+ + Molybdenum cofactor → Molybdopterin cytosine dinucleotide + Diphosphate  (cytosol)
   Genes: EcE24377A_3203

90. Molybdopterin guanine dinucleotide synthase
   GTP + H+ + Molybdenum cofactor → Molybdopterin guanine dinucleotide + Diphosphate  (cytosol)
   Genes: mobA or (mobA and mobB)

91. Tungsten pterin cofactor synthase
   2 H+ + Adenylated molybdopterin + Tungstate → AMP + Copper + H2O + Tungsten binding cofactor  (cytosol)
   Genes: moeA

92. Thiazole phosphate synthesis
   ATP + L-Cysteine + 1-deoxy-D-xylulose 5-phosphate + L-Tyrosine → 4-Hydroxy-benzyl alcohol + 4-Methyl-5-(2-phosphoethyl)-thiazole + L-Alanine + AMP + CO2 + H2O + H+ + Diphosphate  (cytosol)
   Genes: iscS and thiF and (thiH and thiG) and thiI and thiS

93. Glutamyl-tRNA synthetase, EC 6.1.1.17, 6.1.1.24
   ATP + L-Glutamate + TRNA (Glu) → AMP + L-Glutamyl-tRNA(Glu) + Diphosphate  (cytosol)
   Genes: gltX

94. Glutamyl-tRNA reductase, EC 1.2.1.70
   L-Glutamyl-tRNA(Glu) + H+ + NADPH → L-Glutamate 1-semialdehyde + NADP+ + TRNA (Glu)  (cytosol)
   Genes: hemA

95. Glutamate-1-semialdehyde aminotransferase, EC 5.4.3.8
   L-Glutamate 1-semialdehyde ⇌ 5-Amino-4-oxopentanoate  (cytosol)
   Genes: hemL

96. Porphobilinogen synthase, EC 4.2.1.24
   2 5-Amino-4-oxopentanoate → 2 H2O + H+ + Porphobilinogen  (cytosol)
   Genes: hemB

97. Hydroxymethylbilane synthase, EC 2.5.1.61, 4.3.1.8
   H2O + 4 Porphobilinogen → Hydroxymethylbilane + 4 Ammonium  (cytosol)
   Genes: hemC

98. Uroporphyrinogen-III synthase, EC 4.2.1.75
   Hydroxymethylbilane → H2O + Uroporphyrinogen III  (cytosol)
   Genes: hemD

99. Uroporphyrinogen methyltransferase, EC 2.1.1.107
   2 S-Adenosyl-L-methionine + Uroporphyrinogen III → 2 S-Adenosyl-L-homocysteine + Dihydrosirohydrochlorin + H+  (cytosol)
   Genes: EcE24377A_4318 or cysG

100. Sirohydrochlorin dehydrogenase (NAD), EC 1.3.1.76
   Dihydrosirohydrochlorin + NAD+ → H+ + NADH + Sirohydrochlorin  (cytosol)
   Genes: cysG

101. Sirohydrochlorin cobaltochelatase, EC 4.99.1.3
   Co2+ + Dihydrosirohydrochlorin → Cobalt-precorrin-2 + 2 H+  (cytosol)
   Genes: cysG

102. Uroporphyrinogen decarboxylase (uroporphyrinogen III), EC 4.1.1.37
   4 H+ + Uroporphyrinogen III → 4 CO2 + Coproporphyrinogen III  (cytosol)
   Genes: hemE

103. Coproporphyrinogen oxidase (O2 required), EC 1.3.3.3
   Coproporphyrinogen III + 2 H+ + O2 → 2 CO2 + 2 H2O + Protoporphyrinogen IX  (cytosol)
   Genes: hemF

104. Protoporphyrinogen oxidase (aerobic), EC 1.3.3.4
   1.5 O2 + Protoporphyrinogen IX → 3 H2O + Protoporphyrin  (cytosol)
   Genes: hemG

105. Protoporphyrinogen oxidase (anaerobic), EC 1.3.3.4
   3 Fumarate + Protoporphyrinogen IX → Protoporphyrin + 3 Succinate  (cytosol)
   Genes: hemG

106. Oxygen Independent coproporphyrinogen-III oxidase, EC 1.3.98.3, 1.3.99.22
   2 S-Adenosyl-L-methionine + Coproporphyrinogen III → 2 CO2 + 2 5'-Deoxyadenosine + 2 L-Methionine + Protoporphyrinogen IX  (cytosol)
   Genes: hemN

107. Gamma-glutamylcysteine synthetase, EC 6.3.2.2
   ATP + L-Cysteine + L-Glutamate → ADP + Gamma-L-Glutamyl-L-cysteine + H+ + Phosphate  (cytosol)
   Genes: gshA

108. Glutathione synthetase, EC 6.3.2.3
   ATP + Gamma-L-Glutamyl-L-cysteine + Glycine → ADP + Reduced glutathione + H+ + Phosphate  (cytosol)
   Genes: gshB